Reaction: H2O + Acetyl-YASQETFG-7-amino-4-trifluoromethylcoumarin <-> 7-Amino-4-trifluoromethylcoumarin + Acetyl-YASQETFG (SABIO-RK)